CP: innate immunity interactions
Curated in InnateDB. Organism: Homo sapiens.

- Complex of 103 interactors (physical association). anti bait coimmunoprecipitation, peripheral blood, PMID 22278372